(-)-pluviatolide synthase
Rhea reaction RHEA:49084

Enzyme classification: EC 1.14.19.72, (-)-pluviatolide synthase
Equation: (-)-matairesinol + reduced [NADPH--hemoprotein reductase] + O2 = (-)-pluviatolide + oxidized [NADPH--hemoprotein reductase] + 2 H2O + H(+)
Participants:
- (-)-matairesinol [(−)-matairesinol]: CHEBI:6698; formula C20H22O6, charge 0; SMILES COc1cc(C[C@H]2COC(=O)[C@@H]2Cc2ccc(O)c(OC)c2)ccc1O
- reduced [NADPH--hemoprotein reductase]: GENERIC:11964; reactive part FMNH2 (CHEBI:57618)
- O2 [dioxygen]: CHEBI:15379; formula O2, charge 0; SMILES O=O
- (-)-pluviatolide [(−)-pluviatolide]: CHEBI:90896; formula C20H20O6, charge 0; SMILES COc1cc(C[C@H]2C(=O)OC[C@@H]2Cc2ccc3c(c2)OCO3)ccc1O
- oxidized [NADPH--hemoprotein reductase]: GENERIC:11965; reactive part FMN (CHEBI:58210)
- H(+) [hydron]: CHEBI:15378; formula H, charge 1; SMILES [H+]
- 2 x H2O [water]: CHEBI:15377; formula H2O, charge 0; SMILES O
Reaction SMILES (left to right): COC1=CC(C[C@H]2COC(=O)[C@@H]2CC2=CC=C(O)C(OC)=C2)=CC=C1O.CC1=C(C)C=C2C(=C1)NC1=C(NC(=O)NC1=O)N2C[C@H](O)[C@H](O)[C@H](O)COP(=O)([O-])[O-].O=O>>COC1=CC(C[C@H]2C(=O)OC[C@@H]2CC2=C/C=C3\OCO\C3=C\2)=CC=C1O.CC1=C(C)C=C2C(=C1)/N=C1/C(=O)[N-]C(=O)N=C1N2C[C@H](O)[C@H](O)[C@H](O)COP(=O)([O-])[O-].[H]O[H].[H]O[H].[H+]
Status: approved, chemically balanced.
Cross-references: MetaCyc RXN-16360; KEGG R11222

Enzymes curated in Swiss-Prot (2 proteins, 2 organisms):
- Podophyllum peltatum (American mandrake): CYP719A24, Pluviatolide synthase (L7T720; physiological direction left-to-right; experimental; PMID:23161544)
- Sinopodophyllum hexandrum (Himalayan may apple) (Podophyllum hexandrum): CYP719A23, Pluviatolide synthase (L7T8H2; physiological direction left-to-right; experimental; PMID:23161544, PMID:26359402)

Literature: PMID:23161544
